dihydrofolate reductase (trimethoprim resistance protein)
KEGG ortholog K19644
Symbol: dfrA19, dfrA18
EC: 1.5.1.3

Reactions catalysed
- Tetrahydrofolate + NAD+ <=> Dihydrofolate + NADH + H+ (R00936)
- Tetrahydrofolate + 2 NAD+ <=> Folate + 2 NADH + 2 H+ (R00937)
- Tetrahydrofolate + NADP+ <=> Dihydrofolate + NADPH + H+ (R00939)
- Tetrahydrofolate + 2 NADP+ <=> Folate + 2 NADPH + 2 H+ (R00940)
- Dihydrofolate + NAD+ <=> Folate + NADH + H+ (R02235)
- Dihydrofolate + NADP+ <=> Folate + NADPH + H+ (R02236)

Pathways
- One carbon pool by folate (map00670)
- Folate biosynthesis (map00790)
- Metabolic pathways (map01100)

Functional classification
- KEGG Orthology (KO) > Brite Hierarchies > Protein families: signaling and cellular processes > Antimicrobial resistance genes
- Enzymes > 1. Oxidoreductases > 1.5  Acting on the CH-NH group of donors > 1.5.1  With NAD+ or NADP+ as acceptor > 1.5.1.3  dihydrofolate reductase
- Antimicrobial resistance genes > Gene variants > Trimethoprim resistance genes > Dihydrofolate reductases
- Antimicrobial resistance: KEGG signatures [br01600.html] > Signature KOs for antimicrobial resistance

Cross-references
- COG: COG0262
- GO: 0004146

References
- Tosini F et al. Class 1 integron-borne multiple-antibiotic resistance carried by IncFI and IncL/M plasmids in Salmonella enterica serotype typhimurium. Antimicrob Agents Chemother 42:3053-8 (1998) PMID:9835490
